Pathway figure: Crosstalk Between Autophagy and the cGAS–STING Signaling Pathway in Type I Interferon Production
Paper: Crosstalk Between Autophagy and the cGAS–STING Signaling Pathway in Type I Interferon Production. Kunli Zhang, et al. Front Cell Dev Biol. 2021;9:748485. PMC8678597, F1
Candidate Homo sapiens genes, from OCR of the figure and alias matching: CGAS, TBK1, IRF3

Caption: Crosstalk between cGAS–STING signaling and autophagy in type I IFN production. (1) The cyclic guanosine monophosphate/adenosine monophosphate synthase (cGAS)–stimulator of interferon genes (STING) pathway of type I interferon (IFN) production. cGAS recognizes cytosolic DNA and catalyzes the formation of cGAMP. cGAMP serves as a second messenger that binds to the CBD domain of STING. Upon binding with cGAMP, the conformation of STING changes, and oligomerized STING then migrates away from the endoplasmic reticulum (ER). The oligomerization of STING activates TBK1 by phosphorylation at serine 365. The activated TBK1 then phosphorylates the CTT pLxIS motif (Ser366) of STING to recruit IRF3. TBK1 in turn phosphorylates IRF3 and induces the IRF3 dimer to enter the nucleus, where it promotes type I IFN production. (2) cGAS–STING triggers autophagy. Once STING is activated by cGAMP, STING migrates from the ER to the Golgi apparatus via the ER–Golgi intermediate compartment (ERGIC). At the ERGIC, STING has been implicated in autophagy induction. STING-containing ERGIC serves as a membrane source of LC3 lipidation and triggers the formation of autophagosomes. Finally, autophagosomes fuse with lysosomes, where their content is degraded.
